RHEA:31047: (S)-2-methyl-3-oxopropanoate + NAD(+) + CoA = propanoyl-CoA + CO2 + NADH

Left side:
- (S)-2-methyl-3-oxopropanoate [(S)-methylmalonate semialdehyde]: CHEBI:62413; formula C4H5O3, charge -1; SMILES C[C@@H](C=O)C(=O)[O-]
- NAD(+) [NAD(1−)]: CHEBI:57540; formula C21H26N7O14P2, charge -1; SMILES NC(=O)c1ccc[n+]([C@@H]2O[C@H](COP(=O)([O-])OP(=O)([O-])OC[C@H]3O[C@@H](n4cnc5c(N)ncnc54)[C@H](O)[C@@H]3O)[C@@H](O)[C@H]2O)c1
- CoA [coenzyme A(4−)]: CHEBI:57287; formula C21H32N7O16P3S, charge -4; SMILES CC(C)(COP(=O)([O-])OP(=O)([O-])OC[C@H]1O[C@@H](n2cnc3c(N)ncnc32)[C@H](O)[C@@H]1OP(=O)([O-])[O-])[C@@H](O)C(=O)NCCC(=O)NCCS
Right side:
- propanoyl-CoA [propionyl-CoA(4−)]: CHEBI:57392; formula C24H36N7O17P3S, charge -4; SMILES CCC(=O)SCCNC(=O)CCNC(=O)[C@H](O)C(C)(C)COP(=O)([O-])OP(=O)([O-])OC[C@H]1O[C@@H](n2cnc3c(N)ncnc32)[C@H](O)[C@@H]1OP(=O)([O-])[O-]
- CO2 [carbon dioxide]: CHEBI:16526; formula CO2, charge 0; SMILES O=C=O
- NADH [NADH(2−)]: CHEBI:57945; formula C21H27N7O14P2, charge -2; SMILES NC(=O)C1=CN([C@@H]2O[C@H](COP(=O)([O-])OP(=O)([O-])OC[C@H]3O[C@@H](n4cnc5c(N)ncnc54)[C@H](O)[C@@H]3O)[C@@H](O)[C@H]2O)C=CC1
Reaction SMILES (left to right): C[C@@H](C=O)C(=O)[O-].NC(=O)C1=CC=C[N+]([C@@H]2O[C@H](COP(=O)([O-])OP(=O)([O-])OC[C@H]3O[C@@H](N4C=NC5=C4N=CN=C5N)[C@H](O)[C@@H]3O)[C@@H](O)[C@H]2O)=C1.CC(C)(COP(=O)([O-])OP(=O)([O-])OC[C@H]1O[C@@H](N2C=NC3=C2N=CN=C3N)[C@H](O)[C@@H]1OP(=O)([O-])[O-])[C@@H](O)C(=O)NCCC(=O)NCCS>>CCC(=O)SCCNC(=O)CCNC(=O)[C@H](O)C(C)(C)COP(=O)([O-])OP(=O)([O-])OC[C@H]1O[C@@H](N2C=NC3=C2N=CN=C3N)[C@H](O)[C@@H]1OP(=O)([O-])[O-].O=C=O.NC(=O)C1=CN([C@@H]2O[C@H](COP(=O)([O-])OP(=O)([O-])OC[C@H]3O[C@@H](N4C=NC5=C4N=CN=C5N)[C@H](O)[C@@H]3O)[C@@H](O)[C@H]2O)C=CC1
Status: approved, chemically balanced.
Cross-references: KEGG R00935
